Relations of Homo sapiens SMIM18 in Comparative Toxicogenomics Database, through Pathway Commons

SMIM18 is affected by cadmium atom [PMID 35301059]; rotenone [PMID 29955902].